A KEGG reference pathway (all organisms)

## Interactions and regulation
- Key: -> activation, -| inhibition, => induced expression, =| repressed expression, --- binding, -+- dissociation, ..> indirect effect, -/- lost interaction, ... state change.
- Acetylcholine -> CHRM1 group (CHRM1, CHRM2, CHRM3, CHRM4, CHRM5, CHRMN)
- L-Adrenaline/L-Noradrenaline -> ADRA1A group (ADRA1A, ADRA1B, ADRA1D, ADRA2A, ADRA2B, ADRA2C, ADRB1, ADRB2, ADRB3)
- Dopamine -> DRD1 group (DRD1, DRD2, DRD3, DRD4, DRD5, DRD1N)
- GHRL -> GHSR
- KISS1 -> KISS1R
- POMC -> MC1R group (MC1R, MC2R, MC3R, MC4R, MC5R)
- PRSS1_2_3 group (PRSS1_2_3, F2, PLG, CTSG, GZMA) -> F2R group (F2R, F2RL1, F2RL2, F2RL3, PARD3)
- UTS2/UTS2B -> UTS2R
- AVP -> AVPR1A/AVPR1B/AVPR2
- Anandamide/2-Arachidonoylglycerol -> CNR1/CNR2
- 2-Acetyl-1-alkyl-sn-glycero-3-phosphocholine -> PTAFR
- CALC group (CALC, ADM, ADM2, IAPP) -> CALCR/CALCRL
- CRH/UCN/UCN2_3 -> CRHR1/CRHR2
- Calcitonin -> CALCR/CALCRL
- SLURP1 group (SLURP1, SLURP2, LYPD6, LYPD6B, LYNX1, PATE) -> CHRNA1 group (CHRNA1, CHRNA2, CHRNA3, CHRNA4, CHRNA5, CHRNA6, CHRNA7, CHRNA9, CHRNA10, CHRNB1, CHRNB2, CHRNB3, CHRNB4, CHRND, CHRNE, CHRNG)
- N-Acetylaspartylglutamate -> GRIN1 group (GRIN1, GRIN2A, GRIN2B, GRIN2C, GRIN2D, GRIN3A, GRIN3B)
- 4-Aminobutanoate -> GABRA group (GABRA, GABRB, GABRD, GABRE, GABRG, GABRP, GABRR, GABRQ)
- Acetylcholine -> CHRNA1 group
- Serotonin -> HTR1 group (HTR1, HTR2, HTR4, HTR5, HTR6, HTR7)
- Histamine -> HRH1 group (HRH1, HRH2, HRH3, HRH4)
- Tyramine/Tryptamine/Octopamine -> TAAR
- MLN -> MLNR
- NMU/NMS -> NMUR1/NMUR2
- NPFF/NPVF -> NPFFR1/NPFFR2
- PRH -> PRLHR
- PMCH -> MCHR1/MCHR2
- GNRH -> GNRHR
- TRH -> TRHR
- GIP -> GIPR
- GCG -> GCGR
- GCG -> GLP1R/GLP2R
- ATP/UTP/ADP -> P2RX1 group (P2RX1, P2RX2, P2RX3, P2RX4, P2RX5, P2RX7, P2RX6)
- L-Glutamate -> GRIA1 group (GRIA1, GRIA2, GRIA3, GRIA4, GRIK1, GRIK2, GRIK3, GRIK4, GRIK5, GRID1, GRID2, GRIN1, GRIN2A, GRIN2B, GRIN2C, GRIN2D, GRIN3A, GRIN3B)
- L-Aspartate -> GRIA1 group
- L-Cysteate -> GRIA1 group
- L-Homocysteic acid -> GRIA1 group
- APELA -> APLNR
- AGT -> AGTR1/AGTR2
- APLN -> APLNR
- NPY/PYY/PPY -> NPY1R group (NPY1R, NPY2R, NPY4R, NPY5R, NPY6R, GPR83)
- NPW/NPB -> NPBWR1/NPBWR2
- NPS -> NPSR1
- FSHB/CGA -> FSHR
- LHB/CGA -> LHCGR
- TSHB/CGA -> TSHR
- GPHA2/GPHB5 -> TSHR
- Melatonin -> MTNR1A/MTNR1B/GPR50
- 1-Acyl-sn-glycerol 3-phosphate -> LPAR4 group (LPAR4, LPAR1, LPAR2, LPAR3)
- GHRH -> GHRHR
- PTH/PTH2 -> PTH1R/PTHR2
- ADCYAP -> ADCYAP1R1
- Glycine -> GLRA1 group (GLRA1, GLRA2, GLRA3, GLRB)
- beta-Alanine -> GLRA1 group
- Taurine -> GLRA1 group
- N-Arachidonyldopamine -> TRPV1
- NMB/GRP -> NMBR/GRPR/BRS3
- KNG -> BDKRB1/BDKRB2
- C3 -> C3AR1
- Bombesin -> NMBR/GRPR/BRS3
- NTS -> NTSR1/NTSR2
- POMC group (POMC, PENK, PDYN, PNOC) -> OPRD1 group (OPRD1, OPRK1, OPRM1, OPRL1)
- QRFP -> QRFPR
- Morphine -> OPRD1 group
- Endomorphin-1/Endomorphin-2 -> OPRD1 group
- Prostaglandin D2 -> PTGDR
- Prostaglandin E2 -> PTGER1 group (PTGER1, PTGER2, PTGER3, PTGER4)
- Sphingosine 1-phosphate/Sphinganine 1-phosphate -> S1PR1 group (S1PR1, S1PR3, S1PR2, S1PR4, S1PR5)
- Leukotriene B4 -> LTB4R1/LTB4R2
- SCT -> SCTR
- VIP -> VIPR1/VIPR2
- N-Oleoyldopamine -> TRPV1
- Anandamide -> TRPV1
- Porphyrin -> TSPO
- Palmitoylethanolamide -> TRPV1
- C5 -> C5AR1
- CCK -> CCKAR/CCKBR
- VGF -> C3AR1
- Lipoxin A4 -> FPR1/FPRL
- OXT -> OXTR
- SST/CORT -> SSTR1 group (SSTR1, SSTR2, SSTR3, SSTR4, SSTR5)
- HCRT -> HCRTR1/HCRTR2
- Prostaglandin F2alpha -> PTGFR
- Prostaglandin I2 -> PTGIR
- Thromboxane A2 -> TBXA2R
- AGT -> MAS1
- RLN1_2 group (RLN1_2, RLN3, INSL3, INSL5) -> RXFP1 group (RXFP1, RXFP2, RXFP3, RXFP4)
- L-Glutamate/L-Aspartate/L-Cysteate -> GRM1 group (GRM1, GRM2, GRM3, GRM4, GRM5, GRM6, GRM7, GRM8)
- GH -> GHR
- Cortisol -> NR3C1
- Triiodothyronine/Thyroxine -> THRA/THRB
- EDN1/EDN2/EDN3 -> EDNRA/EDNRB
- GAL/GALP -> GALR1/GALR2/GALR3
- SPX -> GALR1/GALR2/GALR3
- TAC1/TAC4 -> TACR1
- TAC1 -> TACR2
- TAC3 -> TACR3
- Adenosine -> ADORA1 group (ADORA1, ADORA2A, ADORA2B, ADORA3)
- ATP/UTP/ADP -> P2RY2 group (P2RY2, P2RY1, P2RY4, P2RY6, LPAR6, P2RY10, LPAR4, CXCR8, P2RY14, P2RY8, P2RY11, P2RY13)
- Leukotriene C4/Leukotriene D4/Leukotriene E4 -> CYSLTR1/CYSLTR2
- 4-Aminobutanoate -> GABBR/GPR156
- LEP -> LEPR
- PRL -> PRLR
- Progesterone -> PGRMC1_2
- Progesterone -> PAQR6/PAQR9
- Progesterone -> the complex of PGRMC1_2 + TMEM97

## Orthologs on the map
- trypsin (PRSS1_2_3, K01312) [EC 3.4.21.4]: human PRSS1, PRSS2, PRSS3
- coagulation factor II (thrombin) (F2, K01313) [EC 3.4.21.5]: human F2
- plasminogen (PLG, K01315) [EC 3.4.21.7]: human PLG
- cathepsin G (CTSG, K01319) [EC 3.4.21.20]: human CTSG
- granzyme A (GZMA, K01352) [EC 3.4.21.78]: human GZMA
- kininogen (KNG, BK, K03898): human KNG1
- coagulation factor II (thrombin) receptor (F2R, PAR1, K03914): human F2R
- bradykinin receptor B1 (BDKRB1, K03915): human BDKRB1
- bradykinin receptor B2 (BDKRB2, K03916): human BDKRB2
- complement component 3 (C3, K03990): human C3
- complement component 5 (C5, K03994): human C5
- C3a anaphylatoxin chemotactic receptor (C3AR1, K04009): human C3AR1
- C5a anaphylatoxin chemotactic receptor 1 (C5AR1, CD88, K04010): human C5AR1
- muscarinic acetylcholine receptor M1 (CHRM1, K04129): human CHRM1
- muscarinic acetylcholine receptor M2 (CHRM2, K04130): human CHRM2
- muscarinic acetylcholine receptor M3 (CHRM3, K04131): human CHRM3
- muscarinic acetylcholine receptor M4 (CHRM4, K04132): human CHRM4
- muscarinic acetylcholine receptor M5 (CHRM5, K04133): human CHRM5
- muscarinic acetylcholine receptor (CHRMN, K04134)
- adrenergic receptor alpha-1A (ADRA1A, K04135): human ADRA1A
- adrenergic receptor alpha-1B (ADRA1B, K04136): human ADRA1B
- adrenergic receptor alpha-1D (ADRA1D, K04137): human ADRA1D
- adrenergic receptor alpha-2A (ADRA2A, K04138): human ADRA2A
- adrenergic receptor alpha-2B (ADRA2B, K04139): human ADRA2B
- adrenergic receptor alpha-2C (ADRA2C, K04140): human ADRA2C
- adrenergic receptor beta-1 (ADRB1, K04141): human ADRB1
- adrenergic receptor beta-2 (ADRB2, K04142): human ADRB2
- adrenergic receptor beta-3 (ADRB3, K04143): human ADRB3
- dopamine receptor D1 (DRD1, K04144): human DRD1
- dopamine receptor D2 (DRD2, K04145): human DRD2
- dopamine receptor D3 (DRD3, K04146): human DRD3
- dopamine receptor D4 (DRD4, K04147): human DRD4
- dopamine receptor D1-like (DRD1N, K04148)
- histamine receptor H1 (HRH1, K04149): human HRH1
- histamine receptor H2 (HRH2, K04150): human HRH2
- histamine receptor H3 (HRH3, K04151): human HRH3
- histamine receptor H4 (HRH4, K04152): human HRH4
- 5-hydroxytryptamine receptor 1 (HTR1, K04153): human HTR1A, HTR1B, HTR1D, HTR1E, HTR1F
- 5-hydroxytryptamine receptor 2 (HTR2, K04157): human HTR2A, HTR2B, HTR2C
- 5-hydroxytryptamine receptor 4 (HTR4, K04160): human HTR4
- 5-hydroxytryptamine receptor 5 (HTR5, K04161): human HTR5A
- 5-hydroxytryptamine receptor 6 (HTR6, K04162): human HTR6
- 5-hydroxytryptamine receptor 7 (HTR7, K04163): human HTR7
- angiotensin II receptor type 1 (AGTR1, K04166): human AGTR1
- angiotensin II receptor type 2 (AGTR2, K04167): human AGTR2
- neuromedin B receptor (NMBR, K04168): human NMBR
- gastrin-releasing peptide receptor (GRPR, K04169): human GRPR
- bombesin receptor subtype-3 (BRS3, K04170): human BRS3
- formyl peptide receptor 1 (FPR1, K04172): human FPR1
- formyl peptide receptor-like (FPRL, K04173): human FPR2, FPR3
- apelin receptor (APLNR, K04174): human APLNR
- cholecystokinin A receptor (CCKAR, K04194): human CCKAR
- cholecystokinin B receptor (CCKBR, K04195): human CCKBR
- endothelin receptor type A (EDNRA, K04197): human EDNRA
- endothelin receptor type B (EDNRB, K04198): human EDNRB
- melanocortin 1 receptor (MC1R, K04199): human MC1R
- melanocortin 2 receptor (MC2R, K04200): human MC2R
- melanocortin 3 receptor (MC3R, K04201): human MC3R
- melanocortin 4 receptor (MC4R, K04202): human MC4R
- melanocortin 5 receptor (MC5R, K04203): human MC5R
- neuropeptide Y receptor type 1 (NPY1R, K04204): human NPY4R2, NPY1R, NPY4R
- neuropeptide Y receptor type 2 (NPY2R, K04205): human NPY2R
- neuropeptide Y receptor type 4 (NPY4R, K04206): human NPY4R2, NPY4R
- neuropeptide Y receptor type 5 (NPY5R, K04207): human NPY5R
- neuropeptide Y receptor type 6 (NPY6R, K04208)
- G protein-coupled receptor 83 (GPR83, GPR72, K04210): human GPR83
- neurotensin receptor 1 (NTSR1, K04211): human NTSR1
- neurotensin receptor 2 (NTSR2, K04212): human NTSR2
- delta-type opioid receptor (OPRD1, K04213): human OPRD1
- kappa-type opioid receptor (OPRK1, K04214): human OPRK1
- mu-type opioid receptor (OPRM1, K04215): human OPRM1
- nociceptin receptor (OPRL1, K04216): human OPRL1
- somatostatin receptor 1 (SSTR1, K04217): human SSTR1
- somatostatin receptor 2 (SSTR2, K04218): human SSTR2
- somatostatin receptor 3 (SSTR3, K04219): human SSTR3
- somatostatin receptor 4 (SSTR4, K04220): human SSTR4
- somatostatin receptor 5 (SSTR5, K04221): human SSTR5
- tachykinin receptor 1 (TACR1, K04222): human TACR1
- tachykinin receptor 2 (TACR2, K04223): human TACR2
- tachykinin receptor 3 (TACR3, K04224): human TACR3
- arginine vasopressin receptor 1A (AVPR1A, K04226): human AVPR1A
- arginine vasopressin receptor 1B (AVPR1B, K04227): human AVPR1B
- arginine vasopressin receptor 2 (AVPR2, K04228): human AVPR2
- oxytocin receptor (OXTR, K04229): human OXTR
- galanin receptor 1 (GALR1, K04230): human GALR1
- galanin receptor 2 (GALR2, K04231): human GALR2
- galanin receptor 3 (GALR3, K04232): human GALR3
- coagulation factor II (thrombin) receptor-like 1 (F2RL1, PAR2, K04234): human F2RL1
- coagulation factor II (thrombin) receptor-like 2 (F2RL2, PAR3, K04235): human F2RL2
- coagulation factor II (thrombin) receptor-like 3 (F2RL3, PAR4, K04236): human F2RL3
- hypocretin (orexin) receptor 1 (HCRTR1, K04238): human HCRTR1
- hypocretin (orexin) receptor 2 (HCRTR2, K04239): human HCRTR2
- neuropeptide FF receptor 1 (NPFFR1, K04240): human NPFFR1
- urotensin 2 receptor (UTS2R, K04241): human UTS2R
- follicle stimulating hormone receptor (FSHR, K04247): human FSHR
- lutropin-choriogonadotropic hormone receptor (LHCGR, K04248): human LHCGR
- thyrotropin receptor (TSHR, K04249): human TSHR
- prostaglandin E receptor 1 (PTGER1, K04258): human PTGER1
- prostaglandin E receptor 2 (PTGER2, K04259): human PTGER2
- prostaglandin E receptor 3 (PTGER3, K04260): human PTGER3
- prostaglandin E receptor 4 (PTGER4, K04261): human PTGER4
- prostaglandin F receptor (PTGFR, K04262): human PTGFR
- prostacyclin receptor (PTGIR, K04263): human PTGIR
- thromboxane A2 receptor (TBXA2R, K04264): human TBXA2R
- adenosine receptor A1 (ADORA1, K04265): human ADORA1
- adenosine receptor A2a (ADORA2A, ADOR, K04266): human ADORA2A
- adenosine receptor A2b (ADORA2B, K04267): human ADORA2B
- adenosine receptor A3 (ADORA3, K04268): human ADORA3
- P2Y purinoceptor 2 (P2RY2, K04269): human P2RY2
- P2Y purinoceptor 1 (P2RY1, K04270): human P2RY1
- P2Y purinoceptor 4 (P2RY4, K04271): human P2RY4
- P2Y purinoceptor 6 (P2RY6, K04272): human P2RY6
- lysophosphatidic acid receptor 6 (LPAR6, P2RY5, K04273): human LPAR6
- P2Y purinoceptor 10 (P2RY10, K04274): human P2RY10
- lysophosphatidic acid receptor 4 (LPAR4, GPR23, K04275): human LPAR4
- C-X-C chemokine receptor type 8 (CXCR8, GPR35, K04276): human GPR35
- cannabinoid receptor 1 (CNR1, K04277): human CNR1
- cannabinoid receptor 2 (CNR2, K04278): human CNR2
- platelet-activating factor receptor (PTAFR, K04279): human PTAFR
- gonadotropin-releasing hormone receptor (GNRHR, K04280): human GNRHR
- thyrotropin-releasing hormone receptor (TRHR, K04282): human TRHR
- growth hormone secretagogue receptor (GHSR, K04284): human GHSR
- melatonin receptor type 1A (MTNR1A, K04285): human MTNR1A
- melatonin receptor type 1B (MTNR1B, K04286): human MTNR1B
- G protein-coupled receptor 50 (GPR50, K04287): human GPR50
- sphingosine 1-phosphate receptor 1 (S1PR1, EDG1, K04288): human S1PR1
- lysophosphatidic acid receptor 1 (LPAR1, EDG2, K04289): human LPAR1
- sphingosine 1-phosphate receptor 3 (S1PR3, EDG3, K04290): human S1PR3
- lysophosphatidic acid receptor 2 (LPAR2, EDG4, K04291): human LPAR2
- sphingosine 1-phosphate receptor 2 (S1PR2, EDG5, K04292): human S1PR2
- sphingosine 1-phosphate receptor 4 (S1PR4, EDG6, K04293): human S1PR4
- lysophosphatidic acid receptor 3 (LPAR3, EDG7, K04294): human LPAR3
- sphingosine 1-phosphate receptor 5 (S1PR5, EDG8, K04295): human S1PR5
- leukotriene B4 receptor 1 (LTB4R1, K04296): human LTB4R
- leukotriene B4 receptor 2 (LTB4R2, K04297): human LTB4R2
- P2Y purinoceptor 14 (P2RY14, K04299): human P2RY14
- proto-oncogene Mas (MAS1, K04303): human MAS1
- relaxin family peptide receptor 1 (RXFP1, LGR7, K04306): human RXFP1
- relaxin family peptide receptor 2 (RXFP2, LGR8, K04307): human RXFP2
- prolactin releasing hormone receptor (PRLHR, GPR10, K04314): human PRLHR
- melanin-concentrating hormone receptor 1 (MCHR1, K04320): human MCHR1
- cysteinyl leukotriene receptor 1 (CYSLTR1, K04322): human CYSLTR1
- cysteinyl leukotriene receptor 2 (CYSLTR2, K04323): human CYSLTR2
- prostaglandin D2 receptor (PTGDR, K04332): human PTGDR
- calcitonin receptor (CALCR, K04576): human CALCR
- calcitonin receptor-like (CALCRL, K04577): human CALCRL
- corticotropin releasing hormone receptor 1 (CRHR1, K04578): human CRHR1
- corticotropin releasing hormone receptor 2 (CRHR2, K04579): human CRHR2
- gastric inhibitory polypeptide receptor (GIPR, K04580): human GIPR
- glucagon-like peptide 1 receptor (GLP1R, K04581): human GLP1R
- glucagon-like peptide 2 receptor (GLP2R, K04582): human GLP2R
- glucagon receptor (GCGR, K04583): human GCGR
- growth hormone releasing hormone receptor (GHRHR, K04584): human GHRHR
- parathyroid hormone receptor 1 (PTH1R, PTHR1, K04585): human PTH1R
- parathyroid hormone receptor 2 (PTHR2, K04586): human PTH2R
- pituitary adenylate cyclase-activating polypeptide type I receptor (ADCYAP1R1, PACAPRI, K04587): human ADCYAP1R1
- secretin receptor (SCTR, K04588): human SCTR
- vasoactive intestinal peptide receptor 1 (VIPR1, K04589): human VIPR1
- vasoactive intestinal peptide receptor 2 (VIPR2, K04590): human VIPR2
- metabotropic glutamate receptor 1 (GRM1, K04603): human GRM1
- metabotropic glutamate receptor 5 (GRM5, K04604): human GRM5
- metabotropic glutamate receptor 2 (GRM2, K04605): human GRM2, GRM3
- metabotropic glutamate receptor 3 (GRM3, K04606): human GRM3
- metabotropic glutamate receptor 4 (GRM4, K04607): human GRM4
- metabotropic glutamate receptor 6 (GRM6, K04608): human GRM6, GRM7, GRM8
- metabotropic glutamate receptor 7 (GRM7, K04609): human GRM7
- metabotropic glutamate receptor 8 (GRM8, K04610): human GRM8
- gamma-aminobutyric acid type B receptor (GABBR, K04615): human GABBR1, GABBR2
- gamma-aminobutyric acid type B receptor-like (GPR156, GABABL, K04617): human GPR156
- nicotinic acetylcholine receptor alpha-1 (CHRNA1, K04803): human CHRNA1
- nicotinic acetylcholine receptor alpha-2 (CHRNA2, K04804): human CHRNA2
- nicotinic acetylcholine receptor alpha-3 (CHRNA3, K04805): human CHRNA3
- nicotinic acetylcholine receptor alpha-4 (CHRNA4, K04806): human CHRNA4
- nicotinic acetylcholine receptor alpha-5 (CHRNA5, K04807): human CHRNA5
- nicotinic acetylcholine receptor alpha-6 (CHRNA6, K04808): human CHRNA6
- nicotinic acetylcholine receptor alpha-7 (CHRNA7, K04809): human CHRNA7, CHRFAM7A
- nicotinic acetylcholine receptor alpha-9 (CHRNA9, K04810): human CHRNA9
- nicotinic acetylcholine receptor alpha-10 (CHRNA10, K04811): human CHRNA10
- nicotinic acetylcholine receptor beta-1 (CHRNB1, K04812): human CHRNB1
- nicotinic acetylcholine receptor beta-2 (CHRNB2, K04813): human CHRNB2
- nicotinic acetylcholine receptor beta-3 (CHRNB3, K04814): human CHRNB3
- nicotinic acetylcholine receptor beta-4 (CHRNB4, K04815): human CHRNB4
- nicotinic acetylcholine receptor delta (CHRND, K04816): human CHRND
- nicotinic acetylcholine receptor epsilon (CHRNE, K04817): human CHRNE
- nicotinic acetylcholine receptor gamma (CHRNG, K04818): human CHRNG
- trace amine associated receptor (TAAR, K05051): human TAAR9, TAAR1, TAAR6, TAAR8, TAAR5, TAAR2
- neuromedin U receptor 1 (NMUR1, K05052): human NMUR1
- neuromedin U receptor 2 (NMUR2, K05053): human NMUR2
- melanin-concentrating hormone receptor 2 (MCHR2, K05054): human MCHR2
- leptin receptor (LEPR, CD295, K05062): human LEPR
- growth hormone receptor (GHR, K05080): human GHR
- prolactin receptor (PRLR, K05081): human PRLR
- gamma-aminobutyric acid receptor subunit alpha (GABRA, K05175): human GABRA1, GABRA2, GABRA3, GABRA4, GABRA5, GABRA6
- gamma-aminobutyric acid receptor subunit beta (GABRB, K05181): human GABRB1, GABRB2, GABRB3
- gamma-aminobutyric acid receptor subunit delta (GABRD, K05184): human GABRD
- gamma-aminobutyric acid receptor subunit epsilon (GABRE, K05185): human GABRE
- gamma-aminobutyric acid receptor subunit gamma (GABRG, K05186): human GABRG1, GABRG2, GABRG3
- gamma-aminobutyric acid receptor subunit pi (GABRP, K05189): human GABRP
- gamma-aminobutyric acid receptor subunit rho (GABRR, K05190): human GABRR3, GABRR1, GABRR2
- gamma-aminobutyric acid receptor subunit theta (GABRQ, K05192): human GABRQ
- glycine receptor alpha-1 (GLRA1, K05193): human GLRA1
- glycine receptor alpha-2 (GLRA2, K05194): human GLRA2
- glycine receptor alpha-3 (GLRA3, K05195): human GLRA3
- glycine receptor beta (GLRB, K05196): human GLRB
- glutamate receptor 1 (GRIA1, K05197): human GRIA1
- glutamate receptor 2 (GRIA2, K05198): human GRIA2
- glutamate receptor 3 (GRIA3, K05199): human GRIA3
- glutamate receptor 4 (GRIA4, K05200): human GRIA4
- glutamate receptor, ionotropic kainate 1 (GRIK1, K05201): human GRIK1
- glutamate receptor, ionotropic kainate 2 (GRIK2, K05202): human GRIK2
- glutamate receptor, ionotropic kainate 3 (GRIK3, K05203): human GRIK3
- glutamate receptor, ionotropic kainate 4 (GRIK4, K05204): human GRIK4
- glutamate receptor, ionotropic kainate 5 (GRIK5, K05205): human GRIK5
- glutamate receptor delta-1 subunit (GRID1, K05206): human GRID1
- glutamate receptor delta-2 subunit (GRID2, K05207): human GRID2
- glutamate receptor ionotropic, NMDA 1 (GRIN1, K05208): human GRIN1
- glutamate receptor ionotropic, NMDA 2A (GRIN2A, K05209): human GRIN2A
- glutamate receptor ionotropic, NMDA 2B (GRIN2B, K05210): human GRIN2B
- glutamate receptor ionotropic, NMDA 2C (GRIN2C, K05211): human GRIN2C
- glutamate receptor ionotropic, NMDA 2D (GRIN2D, K05212): human GRIN2D
- glutamate receptor ionotropic, NMDA 3A (GRIN3A, K05213): human GRIN3A
- glutamate receptor ionotropic, NMDA 3B (GRIN3B, K05214): human GRIN3B
- P2X purinoceptor 1 (P2RX1, K05215): human P2RX1
- P2X purinoceptor 2 (P2RX2, K05216): human P2RX2
- P2X purinoceptor 3 (P2RX3, K05217): human P2RX3
- P2X purinoceptor 4 (P2RX4, K05218): human P2RX4
- P2X purinoceptor 5 (P2RX5, K05219): human P2RX5
- P2X purinoceptor 7 (P2RX7, K05220): human P2RX7
- P2X purinoceptor 6 (P2RX6, P2RXL1, K05221): human P2RX6
- transient receptor potential cation channel subfamily V member 1 (TRPV1, K05222): human TRPV1
- neuromedin B (NMB, K05223): human NMB
- gastrin-releasing peptide (GRP, K05224): human GRP
- apelin (APLN, K05225): human APLN
- cholecystokinin (CCK, K05226): human CCK
- endothelin-3 (EDN3, K05227): human EDN3
- proopiomelanocortin (POMC, K05228): human POMC
- pro-melanin-concentrating hormone (PMCH, K05229): human PMCH
- neuropeptide Y (NPY, K05232): human NPY
- peptide YY (PYY, K05233): human PYY
- pancreatic polypeptide (PPY, K05234): human PPY
- neurotensin (NTS, K05235): human NTS
- somatostatin (SST, K05237): human SST
- cortistatin (CORT, K05238): human CORT
- tachykinin 1 (TAC1, K05239): human TAC1
- tachykinin 3 (TAC3, K05240): human TAC3
- tachykinin 4 (TAC4, K05241): human TAC4
- arginine vasopressin (AVP, K05242): human AVP
- oxytocin-neurophysin 1 (OXT, K05243): human OXT
- galanin (GAL, K05244): human GAL
- hypocretin (orexin) neuropeptide (HCRT, K05246): human HCRT
- neuropeptide FF-amide peptide (NPFF, K05247): human NPFF
- urotensin 2 (UTS2, K05248): human UTS2
- neuromedin U (NMU, K05249): human NMU
- follitropin subunit beta (FSHB, K05250): human FSHB
- thyrotropin subunit beta (TSHB, K05251): human TSHB
- gonadotropin-releasing hormone (GNRH, K05252): human GNRH1, GNRH2
- thyrotropin-releasing hormone (TRH, K05253): human TRH
- ghrelin (GHRL, K05254): human GHRL
- corticotropin-releasing hormone (CRH, K05256): human CRH
- urocortin 2/3 (UCN2_3, K05257): human UCN3, UCN2
- gastric inhibitory polypeptide (GIP, K05258): human GIP
- glucagon (GCG, K05259): human GCG
- growth hormone-releasing hormone (GHRH, K05260): human GHRH
- parathyroid hormone (PTH, K05261): human PTH
- pituitary adenylate cyclase-activating polypeptide (ADCYAP, K05262): human ADCYAP1
- secretin (SCT, K05263): human SCT
- vasoactive intestinal peptide (VIP, K05264): human VIP
- motilin (MLN, K05265): human MLN
- motilin receptor (MLNR, K05266): human MLNR
- preproneuropeptide B (NPB, K05267): human NPB
- neuropeptides B/W receptor 1 (NPBWR1, K05268): human NPBWR1
- prolactin-releasing peptide (PRH, K05269): human PRLH
- leptin (LEP, K05424): human LEP
- growth hormone (GH, K05438): human CSH1, CSH2, CSHL1, GH1, GH2
- prolactin (PRL, K05439): human PRL
- thyroid hormone receptor alpha (THRA, NR1A1, K05547): human THRA
- translocator protein (TSPO, BZRP, K05770): human TSPO
- glucocorticoid receptor (NR3C1, GR, K05771): human NR3C1
- dopamine receptor D5 (DRD5, K05840): human DRD5
- islet amyloid polypeptide (IAPP, K08039): human IAPP
- thyroid hormone receptor beta (THRB, NR1A2, K08362): human THRB
- KISS1 receptor (KISS1R, K08374): human KISS1R
- neuropeptide FF receptor 2 (NPFFR2, K08375): human NPFFR2
- neuropeptide S receptor (NPSR1, GPR154, K08376): human NPSR1
- neuropeptides B/W receptor 2 (NPBWR2, K08377): human NPBWR2
- pyroglutamylated RFamide peptide receptor (QRFPR, GPR103, K08378): human QRFPR
- P2Y purinoceptor 8 (P2RY8, K08386): human P2RY8
- P2Y purinoceptor 11 (P2RY11, K08387): human P2RY11
- P2Y purinoceptor 13 (P2RY13, K08388): human P2RY13
- relaxin family peptide receptor 3 (RXFP3, RLN3R1, K08397): human RXFP3
- relaxin family peptide receptor 4 (RXFP4, RLN3R2, K08398): human RXFP4
- lutropin subunit beta (LHB, K08521): human LHB
- glycoprotein hormones alpha chain (CGA, K08522): human CGA
- angiotensinogen (AGT, SERPINA8, K09821): human AGT
- calcitonin (CALC, K12332): human CALCA, CALCB
- adrenomedullin (ADM, K12333): human ADM
- proenkephalin B (prodynorphin) (PDYN, PENKB, K15840): human PDYN
- endothelin-1 (EDN1, K16366): human EDN1
- endothelin-2 (EDN2, K16367): human EDN2
- membrane-associated progesterone receptor component (PGRMC1_2, K17278): human PGRMC2, PGRMC1; budding yeast DAP1
- proenkephalin A (PENK, K18832): human PENK
- relaxin 1/2 (RLN1_2, K21998): human RLN1, RLN2
- insulin-like 3 (INSL3, K21999): human INSL3
- relaxin 3 (RLN3, K22000): human RLN3
- insulin-like 5 (INSL5, K22001): human INSL5
- metastasis-suppressor KiSS-1 (KISS1, K23140): human KISS1
- neuropeptide W (NPW, K23141): human NPW
- urocortin (UCN, K23142): human UCN
- tuberoinfundibular peptide of 39 residues (PTH2, TIP39, K23143): human PTH2
- secreted Ly-6/uPAR-related protein 1 (SLURP1, K23681): human SLURP1
- secreted Ly-6/uPAR-related protein 2 (SLURP2, K23682): human SLURP2
- urotensin-2B (UTS2B, K24267): human UTS2B
- adrenomedullin-2 (ADM2, K25343): human ADM2
- apelin receptor early endogenous ligand (APELA, K25355): human APELA
- Ly-6/uPAR domain-containing protein 6 (LYPD6, K25367): human LYPD6
- Ly-6/uPAR domain-containing protein 6B (LYPD6B, K25368): human LYPD6B
- Ly-6/neurotoxin-like protein 1 (LYNX1, K25369): human LYNX1
- prostate and testis expressed protein (PATE, K25370): human PATE3, PATE1, PATE2, PATE4
- galanin-like peptide (GALP, K25482): human GALP
- glycoprotein hormone alpha-2 (GPHA2, K25483): human GPHA2
- glycoprotein hormone beta-5 (GPHB5, K25484): human GPHB5
- neuromedin S (NMS, K25690): human NMS
- neuropeptide S (NPS, K25691): human NPS
- pro-FMRFamide-related neuropeptide VF (NPVF, K25692): human NPVF
- orexigenic neuropeptide QRFP (QRFP, K25693): human QRFP
- spexin (SPX, K25694): human SPX
- neurosecretory protein VGF (VGF, K25695): human VGF
- prepronociceptin (PNOC, K25696): human PNOC
- membrane progestin receptor delta (PAQR6, K26169): human PAQR6
- membrane progestin receptor epsilon (PAQR9, K26170): human PAQR9
- sigma intracellular receptor 2 (TMEM97, S2R, K26171): human TMEM97
- opioid growth factor receptor (OGFR, OGFRL, K27951): human OGFR, OGFRL1
- translocator protein 2 (TSPO2, K28974): human TSPO2

## Compounds
- ATP (C00002)
- ADP (C00008)
- UDP (C00015)
- L-Glutamate (C00025)
- Glycine (C00037)
- L-Aspartate (C00049)
- UTP (C00075)
- beta-Alanine (C00099)
- Adenosine (C00212)
- Taurine (C00245)
- 4-Aminobutanoate (C00334)
- Histamine (C00388)
- Tryptamine (C00398)
- Progesterone (C00410)
- Tyramine (C00483)
- L-Cysteate (C00506)
- L-Noradrenaline (C00547)
- Prostaglandin E2 (C00584)
- Prostaglandin F2alpha (C00639)
- 1-Acyl-sn-glycerol 3-phosphate (C00681)
- Prostaglandin D2 (C00696)
- Cortisol (C00735)
- Serotonin (C00780)
- L-Adrenaline (C00788)
- Sphinganine 1-phosphate (C01120)
- Prostaglandin I2 (C01312)
- Morphine (C01516)
- Melatonin (C01598)
- Thyroxine (C01829)
- Acetylcholine (C01996)
- Leukotriene B4 (C02165)
- Leukotriene C4 (C02166)
- Thromboxane A2 (C02198)
- Triiodothyronine (C02465)
- Dopamine (C03758)
- Octopamine (C04227)
- 2-Acetyl-1-alkyl-sn-glycero-3-phosphocholine (C04598)
- Porphyrin (C05113)
- Leukotriene D4 (C05951)
- Leukotriene E4 (C05952)
- Sphingosine 1-phosphate (C06124)
- Lipoxin A4 (C06314)
- Calcitonin (C06865)
- Anandamide (C11695)
- N-Acetylaspartylglutamate (C12270)
- N-Arachidonyldopamine (C12271)
- N-Oleoyldopamine (C12272)
- 2-Arachidonoylglycerol (C13856)
- Endomorphin-1 (C15890)
- Endomorphin-2 (C15891)
- Bombesin (C15995)
- L-Homocysteic acid (C16511)
- Palmitoylethanolamide (C16512)

This pathway is Neuroactive ligand-receptor interaction.
KEGG reference pathway map04080
Class: Environmental Information Processing > Signaling molecules and interaction
